Type: protein
Organism: Homo sapiens

Curated causal relations that act on it:
- DTL (Denticleless protein homolog) destabilizes [this protein] by binding.
  Evidence (PMID 24962565; Homo sapiens, HEK-293 cell): [this protein] Is Polyubiquitinated by CRL4Cdt2 E3 Ubiquitin Ligase in a PIP Degron-dependent Manner
- Cullin4-RBX1-DDB1 (complex: RBX1, CUL4A, DDB1, CRBN) destabilizes [this protein] by polyubiquitination.
  Evidence (PMID 24962565; Homo sapiens, HEK-293 cell): [this protein] Is Polyubiquitinated by CRL4Cdt2 E3 Ubiquitin Ligase in a PIP Degron-dependent Manner

Regulated entity: TDG
Identifier: Q13569
Protein name: G/T mismatch-specific thymine DNA glycosylase